Ligand: L-glutamic acid
Type: metabolite

Targets:
1. mGlu1 receptor [GRM1] (agonist; pEC50 4.8-5.0; human; PMID 10443583)
2. mGlu1 receptor [Grm1] (agonist, full agonist; pKi 6.4-6.5; rat; PMID 12695537, 11080213)
3. mGlu2 receptor [GRM2] (agonist; pEC50 4.7-5.4; human; PMID 10443583)
4. mGlu2 receptor [Grm2] (agonist, full agonist; pKi 5.4-5.9; rat; PMID 8022410, 10652549)
5. mGlu2 receptor [GRM2] (agonist, full agonist; pKi 4.9; human; PMID 10530814)
6. mGlu3 receptor [GRM3] (agonist; pEC50 5.3-5.4; human; PMID 10443583)
7. mGlu3 receptor [Grm3] (agonist, full agonist; pKi 6.4; rat; PMID 10884552)
8. mGlu3 receptor [GRM3] (agonist, full agonist; pKi 7.4; human; PMID 10530814)
9. mGlu4 receptor [GRM4] (agonist; pEC50 4.7-5.5; human; PMID 10443583)
10. mGlu4 receptor [Grm4] (agonist, full agonist; pKi 4.9-5.5; rat; PMID 9144638, 10187777, 1361913, 9357538)
11. mGlu5 receptor [GRM5] (agonist; pEC50 5.0-5.5; human; PMID 10443583)
12. mGlu5 receptor [Grm5] (agonist, full agonist; pIC50 6.1; rat; PMID 11080213)
13. mGlu6 receptor [GRM6] (agonist; pEC50 4.8; human; PMID 10443583)
14. mGlu6 receptor [Grm6] (agonist, full agonist; pEC50 4.4; rat; PMID 9833633)
15. mGlu6 receptor [GRM6] (agonist, full agonist; pEC50 5.2; human; PMID 9144651)
16. mGlu7 receptor [GRM7] (agonist; pEC50 3.0; human; PMID 10443583)
17. mGlu7 receptor [GRM7] (agonist, full agonist; pKi 3.1; human; PMID 11138847)
18. mGlu8 receptor [GRM8] (agonist; pEC50 4.9-5.6; human; PMID 10443583)
19. mGlu8 receptor [GRM8] (agonist, full agonist; pIC50 5.0-5.7; human; PMID 9473604, 10216218)